Pathway figure: Lipopolysaccharide-Induced Cell Signalling in Chronic Inflammation
Paper: The Role of Lipopolysaccharide-Induced Cell Signalling in Chronic Inflammation. Martin J. Page, et al. Chronic Stress (Thousand Oaks). 2022 Jan-Dec;6:24705470221076390. PMC8829728, F3
Text mining of the figure suggests these Homo sapiens genes: LBP, IL1B, HMGB1, NLRP3, GSDMD, TLR4
Text mining of the figure suggests these Mus musculus genes: Lbp, Hmgb1, Nlrp3, Gsdmd

Caption: Intracellular sensing of LPS and the non-canonical inflammasome. (1) Binding of PAMPs such as LPS to extracellular pattern-recognition receptors activates signal transduction cascades that induce gene expression of the components required for non-canonical inflammasome activation, a process termed “priming”. (2) Extracellular Gram-negative bacteria or their outer membrane vesicles (OMVs) can deliver LPS into the cytoplasm of host cells through endocytosis. (3) Guanylate-binding proteins (GBP) together with IRGB10 disrupt vacuoles containing pathogens, which enables LPS to be released into the cytosol. (*) LPS from OMVs are released from early endosomes, which does not involve GBPs/IRGB10 mediated lysis. (4) HMGB1 promotes the internalisation of LPS into vacuoles through RAGE. (5) HMGB1 additionally permeabilises this vacuole to release LPS into the cytosol. Cytosolic LPS can be recognised by inflammatory caspases and to provide a “triggering” signal for activation of the non-canonical inflammasome pathway. (6) The lipid A tail of LPS binds to the CARD motif of pro-caspase 4 in a direct interaction. (7) These intracellular LPS–pro-caspase 4 complexes dimerise and (8) oligomerise through the CARD motif, and proximity-induced activation leads to a catalytically active conformation of the non-canonical inflammasome. (9) The activated non-canonical inflammasome cleaves gasdermin D (GSDMD), releasing the amino-terminal fragments, (10) which form pores at the cell membrane. (11) The non-canonical inflammasome also activates the NLRP3 canonical inflammasome through an unknown mechanism, (12) and this inflammasome pathway releases IL-1β and IL-18, which is secreted through GSDMD pores. (13) LPS can additionally be delivered into cells through cell-bound LBP. (14) Intracellular transport of LPS by LBP raises the possibility of a role for LBP in the delivery of LPS to intracellular LPS receptors such as endosomal TLR4 and inflammatory caspases.
